CRD1 (SGD:S000002301)
GO-CAM causal activity model. Organism: Saccharomyces cerevisiae S288C.

Annotated activities:
- CRD1 has cardiolipin synthase (CMP-forming) activity [mutant phenotype: PMID 9614098]
- CRD1 acts in lipid biosynthetic process [mutant phenotype: PMID 9614098]
- CRD1 acts in phospholipid metabolic process [mutant phenotype: PMID 27402848]
- CRD1 acts in protein targeting to membrane (input UPS1) [mutant phenotype: PMID 26235513]
- CRD1 acts in intracellular monoatomic ion homeostasis [mutant phenotype: PMID 18799619]
- CRD1 acts in mitochondrial membrane organization [mutant phenotype: PMID 10777514]
Other statements:
- CRD1 (located in mitochondrion) [high throughput direct assay: PMID 16823961]
- cardiolipin synthase (CMP-forming) activity